Creb1 (MGI:MGI:88494)
Organism: Mus musculus
Type: Gene Ontology causal activity model

Annotated activities:
- Creb1 has DNA binding [PMID 14594818]
- Creb1 has DNA-binding transcription factor activity [PMID 8798441]
- Creb1 acts causally upstream of or within lung saccule development (results in development of left lung alveolus) [PMID 21408140]
- Creb1 acts causally upstream of or within response to xenobiotic stimulus (occurs in embryo) [PMID 9098922]
- Creb1 acts causally upstream of or within positive regulation of transcription by RNA polymerase II [PMID 8798441]
- Creb1 acts causally upstream of or within regulation of cell size [PMID 12015964]
- Creb1 acts causally upstream of or within memory (occurs in dentate gyrus) [PMID 23223304]
- Creb1 acts causally upstream of or within positive regulation of multicellular organism growth [PMID 16141355]
- Creb1 acts causally upstream of or within cellular response to zinc ion [PMID 23716681]
- Creb1 acts causally upstream of or within obsolete response to organic substance [PMID 8798441]
- Creb1 acts causally upstream of or within protein phosphorylation [PMID 8798441]
- Creb1 acts causally upstream of or within positive regulation of hormone secretion [PMID 16141355]
- Creb1 acts causally upstream of or within secretory granule organization (occurs in right lung epithelium; occurs in pulmonary alveolar type 2 cell) [PMID 21408140]
- Creb1 acts causally upstream of or within type I pneumocyte differentiation (occurs in right lung epithelium; results in acquisition of features of pulmonary alveolar type 1 cell) [PMID 21408140]
- Creb1 acts causally upstream of or within cellular response to hepatocyte growth factor stimulus [PMID 21072211]
- Creb1 acts causally upstream of or within lung epithelium development (results in development of right lung accessory lobe alveolus) [PMID 21408140]
- Creb1 acts causally upstream of or within lung saccule development (results in development of right lung accessory lobe alveolus) [PMID 21408140]
- Creb1 acts causally upstream of or within pituitary gland development (results in development of pituitary gland) [PMID 16141355]
- Creb1 acts causally upstream of or within lung epithelium development (results in development of left lung alveolus) [PMID 21408140]
- Creb1 acts causally upstream of or within positive regulation of transcription by RNA polymerase II (input Cmya5) [PMID 18252718]
- Creb1 acts causally upstream of or within lung epithelium development (results in development of right lung cranial lobe alveolus) [PMID 21408140]
- Creb1 acts causally upstream of or within cellular response to leukemia inhibitory factor [PMID 20439489]
- Creb1 acts causally upstream of or within positive regulation of osteoclast differentiation [PMID 23395171]
- Creb1 acts causally upstream of or within regulation of DNA-templated transcription [PMID 12220541]
- Creb1 acts causally upstream of or within secretory granule organization (occurs in left lung epithelium; occurs in pulmonary alveolar type 2 cell) [PMID 21408140]
- Creb1 acts causally upstream of or within lung epithelium development (results in development of right lung caudal lobe alveolus) [PMID 21408140]
- Creb1 acts causally upstream of or within type I pneumocyte differentiation (occurs in left lung epithelium; results in acquisition of features of pulmonary alveolar type 1 cell) [PMID 21408140]
- Creb1 acts causally upstream of or within axonogenesis [PMID 11988169]
- Creb1 acts causally upstream of or within mammary gland development (results in development of mammary gland alveolus) [PMID 16141355]
- Creb1 acts causally upstream of or within lung saccule development (results in development of right lung middle lobe alveolus) [PMID 21408140]
- Creb1 acts causally upstream of or within lung saccule development (results in development of right lung caudal lobe alveolus) [PMID 21408140]
- Creb1 acts causally upstream of or within lung epithelium development (results in development of right lung middle lobe alveolus) [PMID 21408140]
- Creb1 acts causally upstream of or within positive regulation of cardiac muscle tissue development [PMID 24364879]
- Creb1 acts causally upstream of or within lung saccule development (results in development of right lung cranial lobe alveolus) [PMID 21408140]
- Creb1 acts causally upstream of or within lactation [PMID 16141355]
- Creb1 has protein binding; input Bsx [PMID 17550780]
- Creb1 has protein binding; input Mecp2 [PMID 18511691]
- Creb1 has protein binding; input Crebbp [PMID 21072211]
- Creb1 has sequence-specific DNA binding [PMID 15030764]
Other statements:
- Creb1 (located in nucleus (part of lung)) [PMID 21408140]
- Creb1 (located in nucleus) [PMID 14517290]
- Creb1 (part of transcription regulator complex) [PMID 11354513]